# 17-dehydrostemmadenine reductase
KEGG ortholog K27790
Symbol: REDOX2
EC: 1.1.1.439

Reactions catalysed:
- Stemmadenine + NADP+ <=> 17-Dehydrostemmadenine + NADPH + H+ (R13349)

Pathways:
- Indole alkaloid biosynthesis (map00901)
- Metabolic pathways (map01100)
- Biosynthesis of secondary metabolites (map01110)

Modules:
- Vinblastine biosynthesis, geissoschizine => vinblastine (M00965)

Functional classification:
- Enzymes > 1. Oxidoreductases > 1.1  Acting on the CH-OH group of donors > 1.1.1  With NAD+ or NADP+ as acceptor > 1.1.1.439  17-dehydrostemmadenine reductase

References:
- Qu Y et al. Solution of the multistep pathway for assembly of corynanthean, strychnos, iboga, and aspidosperma monoterpenoid indole alkaloids from 19E-geissoschizine. Proc Natl Acad Sci U S A 115:3180-3185 (2018) doi:10.1073/pnas.1719979115
